GSTO1 (Homo sapiens): relations recorded in Comparative Toxicogenomics Database (part 2 of 3)
Gene-to-gene relations here were derived automatically, often by joining two papers through a shared chemical. They need not mean that one gene acts on the other.

GSTO1 changes the state of HAUS7 [PMID 16930657, 32406909]; HAX1 [PMID 16930657, 32406909]; HBP1 [PMID 16930657, 32406909]; HBS1L [PMID 16930657, 32406909]; HDAC8 [PMID 16930657, 32406909]; HDDC2 [PMID 16930657, 32406909]; HEATR1 [PMID 16930657, 32406909]; HEATR6 [PMID 16930657, 32406909]; HEBP1 [PMID 16930657, 32406909]; HECTD1 [PMID 16930657, 32406909]; HECTD4 [PMID 16930657, 32406909]; HELB [PMID 16930657, 32406909]; HELZ [PMID 16930657, 32406909]; HELZ2 [PMID 16930657, 32406909]; HERC1 [PMID 16930657, 32406909]; HERC2 [PMID 16930657, 32406909]; HERC5 [PMID 16930657, 32406909]; HES1 [PMID 16930657, 32406909]; HIF1A [PMID 16930657, 32406909]; HIGD2A [PMID 16930657, 32406909]; HIKESHI [PMID 16930657, 32406909]; HINT1 [PMID 16930657, 32406909]; HIP1 [PMID 16930657, 32406909]; HIPK1 [PMID 16930657, 32406909]; HIPK2 [PMID 16930657, 32406909].
GSTO1 changes the state of HIPK3 [PMID 16930657, 32406909]; HIVEP1 [PMID 16930657, 32406909]; HIVEP2 [PMID 16930657, 32406909]; HK1 [PMID 16930657, 32406909]; HK2 [PMID 16930657, 32406909]; HLTF [PMID 16930657, 32406909]; HMBOX1 [PMID 16930657, 32406909]; HMGB1 [PMID 16930657, 32406909]; HMGB2 [PMID 16930657, 32406909]; HMGB3 [PMID 16930657, 32406909]; HMGN2 [PMID 16930657, 32406909]; HMGN3 [PMID 16930657, 32406909]; HMMR [PMID 16930657, 32406909]; HMOX1 [PMID 16930657, 18550526, 32406909]; HNRNPC [PMID 16930657, 32406909]; HNRNPDL [PMID 16930657, 32406909]; HNRNPUL1 [PMID 16930657, 32406909]; HOXB5 [PMID 16930657, 32406909]; HPRT1 [PMID 16930657, 32406909]; HPS3 [PMID 16930657, 32406909]; HSBP1 [PMID 16930657, 32406909]; HSCB [PMID 16930657, 32406909]; HSD17B11 [PMID 16930657, 32406909]; HSD17B7P2 [PMID 16930657, 32406909]; HSPA12A [PMID 16930657, 32406909].
GSTO1 changes the state of HSPA13 [PMID 16930657, 32406909]; HSPA14 [PMID 16930657, 32406909]; HSPA1A [PMID 16930657, 32406909]; HSPA1B [PMID 16930657, 32406909]; HSPA6 [PMID 16930657, 32406909]; HSPA8 [PMID 16930657, 32406909]; HSPB1 [PMID 16930657, 32406909]; HSPBAP1 [PMID 16930657, 32406909]; HSPG2 [PMID 16930657, 32406909]; HTATIP2 [PMID 16930657, 32406909]; HTT [PMID 16930657, 32406909]; HUS1 [PMID 16930657, 32406909]; HUWE1 [PMID 16930657, 32406909]; HYLS1 [PMID 16930657, 32406909]; IARS1 [PMID 16930657, 32406909]; IBTK [PMID 16930657, 32406909]; IDH1 [PMID 16930657, 32406909]; IDH2 [PMID 16930657, 32406909]; IER2 [PMID 16930657, 32406909]; IER3IP1 [PMID 16930657, 32406909]; IFI44 [PMID 16930657, 32406909]; IFIH1 [PMID 16930657, 32406909]; IFIT1 [PMID 16930657, 32406909]; IFIT2 [PMID 16930657, 32406909]; IFIT3 [PMID 16930657, 32406909].
GSTO1 changes the state of IFNB1 [PMID 16930657, 32406909]; IFT172 [PMID 16930657, 32406909]; IFT22 [PMID 16930657, 32406909]; IFT43 [PMID 16930657, 32406909]; IFT81 [PMID 16930657, 32406909]; IFTAP [PMID 16930657, 32406909]; IGBP1 [PMID 16930657, 32406909]; IGF2BP1 [PMID 16930657, 32406909]; IGF2R [PMID 16930657, 32406909]; IKBKB [PMID 10967126, 16930657, 30177839]; IL12A [PMID 16930657, 25680285]; IL12B [PMID 16930657, 25680285]; IL18 [PMID 16930657, 32406909]; IL23A [PMID 16930657, 25680285]; IL24 [PMID 16930657, 32406909]; IL6 [PMID 12928150, 16930657, 24140498]; IL6R [PMID 16930657, 32406909]; IL7R [PMID 16930657, 32406909]; ILF2 [PMID 16930657, 32406909]; IMMP2L [PMID 16930657, 32406909]; IMPA1 [PMID 16930657, 32406909]; IMPACT [PMID 16930657, 32406909]; INCENP [PMID 16930657, 32406909]; ING1 [PMID 16930657, 32406909]; ING4 [PMID 16930657, 32406909].
GSTO1 changes the state of INIP [PMID 16930657, 32406909]; INO80 [PMID 16930657, 32406909]; INO80C [PMID 16930657, 32406909]; INPP1 [PMID 16930657, 32406909]; INPPL1 [PMID 16930657, 32406909]; INS [PMID 16930657, 31555879]; INTS1 [PMID 16930657, 32406909]; INTS8 [PMID 16930657, 32406909]; INTS9 [PMID 16930657, 32406909]; IPMK [PMID 16930657, 32406909]; IPO5 [PMID 16930657, 32406909]; IPO7 [PMID 16930657, 32406909]; IPO8 [PMID 16930657, 32406909]; IPW [PMID 16930657, 32406909]; IQGAP1 [PMID 16930657, 32406909]; IQGAP3 [PMID 16930657, 32406909]; IRAK2 [PMID 16930657, 32406909]; ISCA2 [PMID 16930657, 32406909]; ISG20 [PMID 16930657, 32406909]; ISOC2 [PMID 16930657, 32406909]; ITCH [PMID 16930657, 32406909]; ITGAE [PMID 16930657, 32406909]; ITGB1BP1 [PMID 16930657, 32406909]; ITPR1 [PMID 16930657, 32406909]; ITPR3 [PMID 16930657, 32406909].
GSTO1 changes the state of ITPRID2 [PMID 16930657, 32406909]; ITPRIPL2 [PMID 16930657, 32406909]; ITSN1 [PMID 16930657, 32406909]; JADE1 [PMID 16930657, 32406909]; JADE3 [PMID 16930657, 32406909]; JAG1 [PMID 16930657, 32406909]; JAK1 [PMID 16930657, 32406909]; JDP2 [PMID 16930657, 32406909]; JKAMP [PMID 16930657, 32406909]; JMJD1C [PMID 16930657, 32406909]; JMY [PMID 16930657, 32406909]; JPX [PMID 16930657, 32406909]; JUND [PMID 16930657, 32406909]; KANK1 [PMID 16930657, 32406909]; KANSL1 [PMID 16930657, 32406909]; KAT2B [PMID 16930657, 32406909]; KAT6A [PMID 16930657, 32406909]; KAT6B [PMID 16930657, 32406909]; KAT7 [PMID 16930657, 32406909]; KATNA1 [PMID 16930657, 32406909]; KATNBL1 [PMID 16930657, 32406909]; KBTBD2 [PMID 16930657, 32406909]; KCMF1 [PMID 16930657, 32406909]; KCNH5 [PMID 16930657, 32406909]; KCNQ2 [PMID 16930657, 32406909].
GSTO1 changes the state of KCNV1 [PMID 16930657, 32406909]; KCTD12 [PMID 16930657, 32406909]; KCTD6 [PMID 16930657, 32406909]; KCTD8 [PMID 16930657, 32406909]; KDELR1 [PMID 16930657, 32406909]; KDM3A [PMID 16930657, 32406909]; KDM3B [PMID 16930657, 32406909]; KDM4A [PMID 16930657, 32406909]; KDM5C [PMID 16930657, 32406909]; KDM7A [PMID 16930657, 32406909]; KEAP1 [PMID 12928150, 16930657, 18417180]; KIAA0232 [PMID 16930657, 32406909]; KIAA1217 [PMID 16930657, 32406909]; KIAA1549 [PMID 16930657, 32406909]; KIAA1671 [PMID 16930657, 32406909]; KIDINS220 [PMID 16930657, 32406909]; KIF11 [PMID 16930657, 32406909]; KIF13A [PMID 16930657, 32406909]; KIF13B [PMID 16930657, 32406909]; KIF14 [PMID 16930657, 32406909]; KIF15 [PMID 16930657, 32406909]; KIF16B [PMID 16930657, 32406909]; KIF18A [PMID 16930657, 32406909]; KIF18B [PMID 16930657, 32406909]; KIF1B [PMID 16930657, 32406909].
GSTO1 changes the state of KIF1C [PMID 16930657, 32406909]; KIF20A [PMID 16930657, 32406909]; KIF20B [PMID 16930657, 32406909]; KIF23 [PMID 16930657, 32406909]; KIF2C [PMID 16930657, 32406909]; KIF3B [PMID 16930657, 32406909]; KIF3C [PMID 16930657, 32406909]; KIF4A [PMID 16930657, 32406909]; KIFC1 [PMID 16930657, 32406909]; KIZ [PMID 16930657, 32406909]; KLF11 [PMID 16930657, 32406909]; KLF12 [PMID 16930657, 32406909]; KLF3 [PMID 16930657, 32406909]; KLHL24 [PMID 16930657, 32406909]; KMT2A [PMID 16930657, 32406909]; KMT2B [PMID 16930657, 32406909]; KMT2C [PMID 16930657, 32406909]; KMT2D [PMID 16930657, 32406909]; KMT2E-AS1 [PMID 16930657, 32406909]; KNL1 [PMID 16930657, 32406909]; KNSTRN [PMID 16930657, 32406909]; KNTC1 [PMID 16930657, 32406909]; KRAS [PMID 16930657, 31009485]; KRCC1 [PMID 16930657, 32406909]; KRT10 [PMID 16930657, 32406909].
GSTO1 changes the state of KRT17 [PMID 16930657, 32406909]; KRT20 [PMID 16930657, 32406909]; KRT34 [PMID 16930657, 32406909]; KRT75 [PMID 16930657, 32406909]; KSR1 [PMID 16930657, 32406909]; KSR2 [PMID 16930657, 32406909]; KTN1-AS1 [PMID 16930657, 32406909]; L2HGDH [PMID 16930657, 32406909]; LACTB2 [PMID 16930657, 32406909]; LAMA5 [PMID 16930657, 32406909]; LAMTOR2 [PMID 16930657, 32406909]; LAMTOR4 [PMID 16930657, 32406909]; LANCL1 [PMID 16930657, 32406909]; LAP3 [PMID 16930657, 32406909]; LARS1 [PMID 16930657, 32406909]; LARS2 [PMID 16930657, 32406909]; LATS2 [PMID 16930657, 32406909]; LDHA [PMID 16930657, 32406909]; LDHB [PMID 16930657, 32406909]; LEMD3 [PMID 16930657, 32406909]; LGALS1 [PMID 16930657, 32406909]; LGALS3 [PMID 16930657, 32406909]; LIMA1 [PMID 16930657, 32406909]; LIMD1 [PMID 16930657, 32406909]; LIMS1 [PMID 16930657, 32406909].
GSTO1 changes the state of LIN52 [PMID 16930657, 32406909]; LIN54 [PMID 16930657, 32406909]; LIN9 [PMID 16930657, 32406909]; LINC00163 [PMID 16930657, 32406909]; LINC00499 [PMID 16930657, 32406909]; LINC00523 [PMID 16930657, 32406909]; LINC00965 [PMID 16930657, 32406909]; LINC01089 [PMID 16930657, 32406909]; LINC01111 [PMID 16930657, 32406909]; LINC01118 [PMID 16930657, 32406909]; LINC01441 [PMID 16930657, 32406909]; LINC01446 [PMID 16930657, 32406909]; LINC02315 [PMID 16930657, 32406909]; LLGL2 [PMID 16930657, 32406909]; LLPH [PMID 16930657, 32406909]; LMNB1 [PMID 16930657, 32406909]; LMO7 [PMID 16930657, 32406909]; LMTK2 [PMID 16930657, 32406909]; LNX1 [PMID 16930657, 32406909]; LONP1 [PMID 16930657, 32406909]; LPCAT1 [PMID 16930657, 32406909]; LPIN2 [PMID 16930657, 32406909]; LPXN [PMID 16930657, 32406909]; LRATD2 [PMID 16930657, 32406909]; LRBA [PMID 16930657, 32406909].
GSTO1 changes the state of LRCH1 [PMID 16930657, 32406909]; LRCH3 [PMID 16930657, 32406909]; LRP1 [PMID 16930657, 32406909]; LRPPRC [PMID 16930657, 32406909]; LRR1 [PMID 16930657, 32406909]; LRRK1 [PMID 16930657, 32406909]; LSM1 [PMID 16930657, 32406909]; LSM10 [PMID 16930657, 32406909]; LSM14A [PMID 16930657, 32406909]; LSM14B [PMID 16930657, 32406909]; LSM3 [PMID 16930657, 32406909]; LSM4 [PMID 16930657, 32406909]; LSM5 [PMID 16930657, 32406909]; LSM6 [PMID 16930657, 32406909]; LSM8 [PMID 16930657, 32406909]; LTA4H [PMID 16930657, 32406909]; LTBP2 [PMID 16930657, 32406909]; LTN1 [PMID 16930657, 32406909]; LUC7L2 [PMID 16930657, 32406909]; LUZP1 [PMID 16930657, 32406909]; LY96 [PMID 16930657, 32406909]; LYSET [PMID 16930657, 32406909]; LYSMD3 [PMID 16930657, 32406909]; MACF1 [PMID 16930657, 32406909]; MAD2L1 [PMID 16930657, 32406909].
GSTO1 changes the state of MAD2L1BP [PMID 16930657, 32406909]; MAD2L2 [PMID 16930657, 32406909]; MAGI1 [PMID 16930657, 32406909]; MAGOHB [PMID 16930657, 32406909]; MALSU1 [PMID 16930657, 32406909]; MAN2A1 [PMID 16930657, 32406909]; MANF [PMID 16930657, 32406909]; MAP1B [PMID 16930657, 32406909]; MAP2K4 [PMID 16930657, 32406909]; MAP3K20 [PMID 16930657, 32406909]; MAP3K21 [PMID 16930657, 32406909]; MAP3K3 [PMID 16930657, 32406909]; MAP3K4 [PMID 16930657, 32406909]; MAP3K8 [PMID 16930657, 32406909]; MAP4K3 [PMID 16930657, 32406909]; MAP4K4 [PMID 16930657, 32406909]; MAPK1 [PMID 16930657, 32406909]; MAPK8 [PMID 16930657, 32406909]; MAPK8IP3 [PMID 16930657, 32406909]; MAPK9 [PMID 16930657, 22366412]; MAPKBP1 [PMID 16930657, 32406909]; MARCHF1 [PMID 16930657, 32406909]; MARCHF5 [PMID 16930657, 32406909]; MARF1 [PMID 16930657, 32406909]; MARK2P9 [PMID 16930657, 32406909].
GSTO1 changes the state of MARK3 [PMID 16930657, 32406909]; MAST4 [PMID 16930657, 32406909]; MAU2 [PMID 16930657, 32406909]; MAVS [PMID 16930657, 32406909]; MBNL1 [PMID 16930657, 32406909]; MBP [PMID 16930657, 32406909]; MBTPS1 [PMID 16930657, 32406909]; MCM3AP [PMID 16930657, 32406909]; MCM6 [PMID 16930657, 32406909]; MCRIP2 [PMID 16930657, 32406909]; MCTP1 [PMID 16930657, 32406909]; MDC1 [PMID 16930657, 32406909]; MDH1 [PMID 16930657, 32406909]; MDH2 [PMID 16930657, 32406909]; MDM2 [PMID 16930657, 30177839, 32406909]; MEAF6 [PMID 16930657, 32406909]; MECR [PMID 16930657, 32406909]; MED10 [PMID 16930657, 32406909]; MED12 [PMID 16930657, 32406909]; MED12L [PMID 16930657, 32406909]; MED13 [PMID 16930657, 32406909]; MED13L [PMID 16930657, 32406909]; MED14 [PMID 16930657, 32406909]; MED21 [PMID 16930657, 32406909]; MED23 [PMID 16930657, 32406909].
GSTO1 changes the state of MEF2A [PMID 16930657, 32406909]; MEF2D [PMID 16930657, 32406909]; MEGF6 [PMID 16930657, 32406909]; MEIS1 [PMID 16930657, 32406909]; MERTK [PMID 16930657, 32406909]; MET [PMID 16930657, 32406909]; METTL14 [PMID 16930657, 32406909]; METTL16 [PMID 16930657, 32406909]; METTL26 [PMID 16930657, 32406909]; METTL27 [PMID 16930657, 32406909]; METTL6 [PMID 16930657, 32406909]; METTL8 [PMID 16930657, 32406909]; METTL9 [PMID 16930657, 32406909]; MGAT5 [PMID 16930657, 32406909]; MGMT [PMID 16930657, 32406909]; MGST1 [PMID 16930657, 32406909]; MGST3 [PMID 16930657, 32406909]; MIB1 [PMID 16930657, 32406909]; MICALL1 [PMID 16930657, 32406909]; MICOS10 [PMID 16930657, 32406909]; MICOS13 [PMID 16930657, 32406909]; MICU1 [PMID 16930657, 32406909]; MICU3 [PMID 16930657, 32406909]; MID1 [PMID 16930657, 32406909]; MIEN1 [PMID 16930657, 32406909].
GSTO1 changes the state of MIF [PMID 16930657, 32406909]; MIGA1 [PMID 16930657, 32406909]; MINK1 [PMID 16930657, 32406909]; MIR103A1 [PMID 16930657, 32406909]; MIR21 [PMID 16930657, 22387281]; MIR34A [PMID 16930657, 25281835]; MIR4435-2HG [PMID 16930657, 32406909]; MIS18A [PMID 16930657, 32406909]; MIS18BP1 [PMID 16930657, 32406909]; MITF [PMID 16930657, 32406909]; MIX23 [PMID 16930657, 32406909]; MKI67 [PMID 16930657, 32406909]; MKKS [PMID 16930657, 32406909]; MMAB [PMID 16930657, 32406909]; MMADHC [PMID 16930657, 32406909]; MMP9 [PMID 16930657, 22011395]; MND1 [PMID 16930657, 32406909]; MOB1A [PMID 16930657, 32406909]; MOCOS [PMID 16930657, 32406909]; MOCS2 [PMID 16930657, 32406909]; MORC3 [PMID 16930657, 32406909]; MORF4L1 [PMID 16930657, 32406909]; MORN2 [PMID 16930657, 32406909]; MOSPD1 [PMID 16930657, 32406909]; MOSPD2 [PMID 16930657, 32406909].
GSTO1 changes the state of MPDZ [PMID 16930657, 32406909]; MPI [PMID 16930657, 32406909]; MPP1 [PMID 16930657, 32406909]; MREG [PMID 16930657, 32406909]; MRM2 [PMID 16930657, 32406909]; MRPL1 [PMID 16930657, 32406909]; MRPL11 [PMID 16930657, 32406909]; MRPL13 [PMID 16930657, 32406909]; MRPL14 [PMID 16930657, 32406909]; MRPL16 [PMID 16930657, 32406909]; MRPL17 [PMID 16930657, 32406909]; MRPL18 [PMID 16930657, 32406909]; MRPL19 [PMID 16930657, 32406909]; MRPL2 [PMID 16930657, 32406909]; MRPL20 [PMID 16930657, 32406909]; MRPL21 [PMID 16930657, 32406909]; MRPL22 [PMID 16930657, 32406909]; MRPL24 [PMID 16930657, 32406909]; MRPL27 [PMID 16930657, 32406909]; MRPL3 [PMID 16930657, 32406909]; MRPL30 [PMID 16930657, 32406909]; MRPL33 [PMID 16930657, 32406909]; MRPL35 [PMID 16930657, 32406909]; MRPL37 [PMID 16930657, 32406909]; MRPL39 [PMID 16930657, 32406909].
GSTO1 changes the state of MRPL40 [PMID 16930657, 32406909]; MRPL41 [PMID 16930657, 32406909]; MRPL42 [PMID 16930657, 32406909]; MRPL44 [PMID 16930657, 32406909]; MRPL45 [PMID 16930657, 32406909]; MRPL47 [PMID 16930657, 32406909]; MRPL48 [PMID 16930657, 32406909]; MRPL50 [PMID 16930657, 32406909]; MRPL51 [PMID 16930657, 32406909]; MRPL52 [PMID 16930657, 32406909]; MRPL53 [PMID 16930657, 32406909]; MRPL55 [PMID 16930657, 32406909]; MRPL58 [PMID 16930657, 32406909]; MRPL9 [PMID 16930657, 32406909]; MRPS10 [PMID 16930657, 32406909]; MRPS11 [PMID 16930657, 32406909]; MRPS15 [PMID 16930657, 32406909]; MRPS16 [PMID 16930657, 32406909]; MRPS17 [PMID 16930657, 32406909]; MRPS18C [PMID 16930657, 32406909]; MRPS2 [PMID 16930657, 32406909]; MRPS21 [PMID 16930657, 32406909]; MRPS22 [PMID 16930657, 32406909]; MRPS23 [PMID 16930657, 32406909]; MRPS28 [PMID 16930657, 32406909].
GSTO1 changes the state of MRPS30 [PMID 16930657, 32406909]; MRPS33 [PMID 16930657, 32406909]; MRPS35 [PMID 16930657, 32406909]; MRPS5 [PMID 16930657, 32406909]; MRPS9 [PMID 16930657, 32406909]; MRRF [PMID 16930657, 32406909]; MSANTD3-TMEFF1 [PMID 16930657, 32406909]; MSL3B [PMID 16930657, 32406909]; MSMP [PMID 16930657, 32406909]; MSN [PMID 16930657, 32406909]; MSRA [PMID 16930657, 32406909]; MSRB1 [PMID 16930657, 32406909]; MT-CO2 [PMID 16930657, 32406909]; MT1X [PMID 16930657, 32406909]; MT2A [PMID 16930657, 32406909]; MTCL2 [PMID 16930657, 32406909]; MTFR1 [PMID 16930657, 32406909]; MTFR2 [PMID 16930657, 32406909]; MTHFD2L [PMID 16930657, 32406909]; MTIF2 [PMID 16930657, 32406909]; MTM1 [PMID 16930657, 32406909]; MTMR2 [PMID 16930657, 32406909]; MTMR6 [PMID 16930657, 32406909]; MTMR9 [PMID 16930657, 32406909]; MTOR [PMID 16930657, 32406909].
GSTO1 changes the state of MTR [PMID 16930657, 32406909]; MTRR [PMID 16930657, 32406909]; MTURN [PMID 16930657, 32406909]; MTX2 [PMID 16930657, 32406909]; MXD1 [PMID 16930657, 32406909]; MXI1 [PMID 16930657, 32406909]; MYCBP2 [PMID 16930657, 32406909]; MYCT1 [PMID 16930657, 32406909]; MYH10 [PMID 16930657, 32406909]; MYH14 [PMID 16930657, 32406909]; MYH3 [PMID 16930657, 32406909]; MYL12A [PMID 16930657, 32406909]; MYL6 [PMID 16930657, 32406909]; MYL6B [PMID 16930657, 32406909]; MYO10 [PMID 16930657, 32406909]; MYO1E [PMID 16930657, 32406909]; MYO5A [PMID 16930657, 32406909]; MYO5C [PMID 16930657, 32406909]; MYO9A [PMID 16930657, 32406909]; MYO9B [PMID 16930657, 32406909]; MYOF [PMID 16930657, 32406909]; MYORG [PMID 16930657, 32406909]; N4BP1 [PMID 16930657, 32406909]; NAA10 [PMID 16930657, 32406909]; NAA20 [PMID 16930657, 32406909].
GSTO1 changes the state of NAA25 [PMID 16930657, 32406909]; NACA [PMID 16930657, 32406909]; NANS [PMID 16930657, 32406909]; NAP1L1 [PMID 16930657, 32406909]; NARS1 [PMID 16930657, 32406909]; NAV2 [PMID 16930657, 32406909]; NAXE [PMID 16930657, 32406909]; NBAS [PMID 16930657, 32406909]; NBEAL1 [PMID 16930657, 32406909]; NBPF1 [PMID 16930657, 32406909]; NBR1 [PMID 16930657, 32406909]; NCAPD2 [PMID 16930657, 32406909]; NCAPD3 [PMID 16930657, 32406909]; NCAPG2 [PMID 16930657, 32406909]; NCEH1 [PMID 16930657, 32406909]; NCKAP1 [PMID 16930657, 32406909]; NCOA2 [PMID 16930657, 32406909]; NCOA3 [PMID 16930657, 32406909]; NCOA4 [PMID 16930657, 32406909]; NCOA5 [PMID 16930657, 32406909]; NCOA6 [PMID 16930657, 32406909]; NCOR2 [PMID 16930657, 32406909]; NDUFA1 [PMID 16930657, 32406909]; NDUFA10 [PMID 16930657, 32406909]; NDUFA11 [PMID 16930657, 32406909].
GSTO1 changes the state of NDUFA12 [PMID 16930657, 32406909]; NDUFA13 [PMID 16930657, 32406909]; NDUFA2 [PMID 16930657, 32406909]; NDUFA3 [PMID 16930657, 32406909]; NDUFA4 [PMID 16930657, 32406909]; NDUFA6 [PMID 16930657, 32406909]; NDUFA8 [PMID 16930657, 32406909]; NDUFA9 [PMID 16930657, 32406909]; NDUFAB1 [PMID 16930657, 32406909]; NDUFAF2 [PMID 16930657, 32406909]; NDUFAF4 [PMID 16930657, 32406909]; NDUFAF8 [PMID 16930657, 32406909]; NDUFB1 [PMID 16930657, 32406909]; NDUFB10 [PMID 16930657, 32406909]; NDUFB11 [PMID 16930657, 32406909]; NDUFB2 [PMID 16930657, 32406909]; NDUFB3 [PMID 16930657, 32406909]; NDUFB4 [PMID 16930657, 32406909]; NDUFB5 [PMID 16930657, 32406909]; NDUFB7 [PMID 16930657, 32406909]; NDUFB8 [PMID 16930657, 32406909]; NDUFB9 [PMID 16930657, 32406909]; NDUFS1 [PMID 16930657, 32406909]; NDUFS4 [PMID 16930657, 32406909]; NDUFS5 [PMID 16930657, 32406909].
GSTO1 changes the state of NDUFS6 [PMID 16930657, 32406909]; NDUFS7 [PMID 16930657, 32406909]; NDUFV2 [PMID 16930657, 32406909]; NECAP2 [PMID 16930657, 32406909]; NEDD4 [PMID 16930657, 32406909]; NEDD4L [PMID 16930657, 32406909]; NEDD8 [PMID 16930657, 32406909]; NEK7 [PMID 16930657, 32406909]; NEMP1 [PMID 16930657, 32406909]; NENF [PMID 16930657, 32406909]; NES [PMID 16930657, 32406909]; NEURL1 [PMID 16930657, 32406909]; NEURL1B [PMID 16930657, 32406909]; NF1 [PMID 16930657, 32406909]; NFATC2 [PMID 16930657, 32406909]; NFE2L2 [PMID 12928150, 16930657, 18417180, 18550526]; NFKB1 [PMID 12928150, 16930657, 18418899, 28823542]; NFKBIZ [PMID 16930657, 32406909]; NFU1 [PMID 16930657, 32406909]; NFYB [PMID 16930657, 32406909]; NGDN [PMID 16930657, 32406909]; NHLRC2 [PMID 16930657, 32406909]; NHP2 [PMID 16930657, 32406909]; NICOL1 [PMID 16930657, 32406909]; NIFK [PMID 16930657, 32406909].
GSTO1 changes the state of NIP7 [PMID 16930657, 32406909]; NIPAL3 [PMID 16930657, 32406909]; NIPSNAP1 [PMID 16930657, 32406909]; NIT2 [PMID 16930657, 32406909]; NKAP [PMID 16930657, 32406909]; NME2 [PMID 16930657, 32406909]; NMNAT2 [PMID 16930657, 32406909]; NMRAL2P [PMID 16930657, 32406909]; NMU [PMID 16930657, 32406909]; NOD1 [PMID 16930657, 32406909]; NOP10 [PMID 16930657, 32406909]; NOPCHAP1 [PMID 16930657, 32406909]; NOTCH1 [PMID 16930657, 32406909]; NOTCH2 [PMID 16930657, 32406909]; NPAS3 [PMID 16930657, 32406909]; NPC2 [PMID 16930657, 32406909]; NPEPPS [PMID 16930657, 32406909]; NPM3 [PMID 16930657, 32406909]; NQO1 [PMID 16930657, 32406909]; NR1D1 [PMID 16930657, 32406909]; NR1D2 [PMID 16930657, 32406909]; NR2C2 [PMID 16930657, 32406909]; NR3C1 [PMID 2298732, 16930657, 32406909]; NRBF2 [PMID 16930657, 32406909]; NRIP1 [PMID 16930657, 32406909].
GSTO1 changes the state of NSD1 [PMID 16930657, 32406909]; NSD2 [PMID 16930657, 32406909]; NSF [PMID 16930657, 32406909]; NSMAF [PMID 16930657, 32406909]; NSMCE1 [PMID 16930657, 32406909]; NSMCE2 [PMID 16930657, 32406909]; NSMCE4A [PMID 16930657, 32406909]; NT5C3A [PMID 16930657, 32406909]; NT5C3B [PMID 16930657, 32406909]; NT5E [PMID 16930657, 32406909]; NTN4 [PMID 16930657, 32406909]; NTPCR [PMID 16930657, 32406909]; NUCKS1 [PMID 16930657, 32406909]; NUDT1 [PMID 16930657, 32406909]; NUDT11 [PMID 16930657, 32406909]; NUDT21 [PMID 16930657, 32406909]; NUDT22 [PMID 16930657, 32406909]; NUDT5 [PMID 16930657, 32406909]; NUF2 [PMID 16930657, 32406909]; NUMB [PMID 16930657, 32406909]; NUP133 [PMID 16930657, 32406909]; NUP155 [PMID 16930657, 32406909]; NUP160 [PMID 16930657, 32406909]; NUP188 [PMID 16930657, 32406909]; NUP205 [PMID 16930657, 32406909].
GSTO1 changes the state of NUP37 [PMID 16930657, 32406909]; NUP54 [PMID 16930657, 32406909]; NUP58 [PMID 16930657, 32406909]; NUP93 [PMID 16930657, 32406909]; NUP98 [PMID 16930657, 32406909]; NUPR1 [PMID 16930657, 32406909]; OAS1 [PMID 16930657, 32406909]; OAS3 [PMID 16930657, 32406909]; OAZ1 [PMID 16930657, 32406909]; OAZ2 [PMID 16930657, 32406909]; OBSCN [PMID 16930657, 32406909]; OCEL1 [PMID 16930657, 32406909]; OCIAD2 [PMID 16930657, 32406909]; OGDH [PMID 16930657, 32406909]; OLA1 [PMID 16930657, 32406909]; OPA1 [PMID 16930657, 32406909]; OPHN1 [PMID 16930657, 32406909]; ORC6 [PMID 16930657, 32406909]; OSBPL10 [PMID 16930657, 32406909]; OSBPL8 [PMID 16930657, 32406909]; OSGEP [PMID 16930657, 32406909]; OSGEPL1 [PMID 16930657, 32406909]; OST4 [PMID 16930657, 32406909]; OTUD7B [PMID 16930657, 32406909]; OXNAD1 [PMID 16930657, 32406909].
GSTO1 changes the state of OXSR1 [PMID 16930657, 32406909]; P4HA1 [PMID 16930657, 32406909]; PA2G4 [PMID 16930657, 32406909]; PACC1 [PMID 16930657, 32406909]; PACS1 [PMID 16930657, 32406909]; PADI2 [PMID 16930657, 32406909]; PAICS [PMID 16930657, 32406909]; PALM2AKAP2 [PMID 16930657, 32406909]; PALS1 [PMID 16930657, 32406909]; PAPOLG [PMID 16930657, 32406909]; PAPSS1 [PMID 16930657, 32406909]; PAPSS2 [PMID 16930657, 32406909]; PARD3 [PMID 16930657, 32406909]; PARK7 [PMID 16930657, 32406909]; PARP1 [PMID 12928150, 16930657, 20083129, 22260869, 22387748, 23396362 and 2 more]; PARP4 [PMID 16930657, 32406909]; PARP9 [PMID 16930657, 32406909]; PARPBP [PMID 16930657, 32406909]; PAX6 [PMID 16930657, 32406909]; PBDC1 [PMID 16930657, 32406909]; PC [PMID 16930657, 32406909]; PCBD1 [PMID 16930657, 32406909]; PCBP1 [PMID 16930657, 32406909]; PCBP2 [PMID 16930657, 32406909]; PCCA [PMID 16930657, 32406909].
GSTO1 changes the state of PCCB [PMID 16930657, 32406909]; PCDH10 [PMID 16930657, 32406909]; PCGF1 [PMID 16930657, 32406909]; PCGF3 [PMID 16930657, 32406909]; PCK2 [PMID 16930657, 32406909]; PCLAF [PMID 16930657, 32406909]; PCM1 [PMID 16930657, 32406909]; PCMT1 [PMID 16930657, 32406909]; PCNA [PMID 16930657, 32406909]; PCNP [PMID 16930657, 32406909]; PCNT [PMID 16930657, 32406909]; PCNX1 [PMID 16930657, 32406909]; PDCD10 [PMID 16930657, 32406909]; PDCD4 [PMID 16930657, 32406909]; PDCD5 [PMID 16930657, 32406909]; PDCD6 [PMID 16930657, 32406909]; PDHA1 [PMID 16930657, 32406909]; PDHB [PMID 16930657, 32406909]; PDHX [PMID 16930657, 32406909]; PDIA4 [PMID 16930657, 32406909]; PDPK1 [PMID 16930657, 32406909]; PDPR [PMID 16930657, 32406909]; PDS5A [PMID 16930657, 32406909]; PDSS2 [PMID 16930657, 32406909]; PDZD2 [PMID 16930657, 32406909].
GSTO1 changes the state of PDZD8 [PMID 16930657, 32406909]; PEAR1 [PMID 16930657, 32406909]; PEBP1 [PMID 16930657, 32406909]; PECAM1 [PMID 16930657, 32406909]; PEMT [PMID 16930657, 32406909]; PER3 [PMID 16930657, 32406909]; PERP [PMID 16930657, 32406909]; PEX5L [PMID 16930657, 32406909]; PFAS [PMID 16930657, 32406909]; PFDN2 [PMID 16930657, 32406909]; PFDN4 [PMID 16930657, 32406909]; PFDN5 [PMID 16930657, 32406909]; PFDN6 [PMID 16930657, 32406909]; PFKFB2 [PMID 16930657, 32406909]; PFN1 [PMID 16930657, 32406909]; PGK1 [PMID 16930657, 32406909]; PGRMC1 [PMID 16930657, 32406909]; PHACTR2 [PMID 16930657, 32406909]; PHACTR4 [PMID 16930657, 32406909]; PHAX [PMID 16930657, 32406909]; PHB1 [PMID 16930657, 32406909]; PHB2 [PMID 16930657, 32406909]; PHC3 [PMID 16930657, 32406909]; PHF19 [PMID 16930657, 32406909]; PHF2 [PMID 16930657, 32406909].
GSTO1 changes the state of PHF20 [PMID 16930657, 32406909]; PHF3 [PMID 16930657, 32406909]; PHF6 [PMID 16930657, 32406909]; PHF8 [PMID 16930657, 32406909]; PHGDH [PMID 16930657, 32406909]; PHIP [PMID 16930657, 32406909]; PHKB [PMID 16930657, 32406909]; PHLDB3 [PMID 16930657, 32406909]; PHLPP1 [PMID 16930657, 32406909]; PHLPP2 [PMID 16930657, 32406909]; PHTF2 [PMID 16930657, 32406909]; PI15 [PMID 16930657, 32406909]; PI4KA [PMID 16930657, 32406909]; PIAS1 [PMID 16930657, 32406909]; PIEZO1 [PMID 16930657, 32406909]; PIGP [PMID 16930657, 32406909]; PIGY [PMID 16930657, 32406909]; PIH1D1 [PMID 16930657, 32406909]; PIK3C2A [PMID 16930657, 32406909]; PIK3CB [PMID 16930657, 32406909]; PIK3R1 [PMID 16930657, 32406909]; PIKFYVE [PMID 16930657, 32406909]; PIMREG [PMID 16930657, 32406909]; PIN1 [PMID 16930657, 32406909]; PIR [PMID 16930657, 32406909].
GSTO1 changes the state of PITPNM1 [PMID 16930657, 32406909]; PJA2 [PMID 16930657, 32406909]; PKD1 [PMID 16930657, 32406909]; PKD1P1 [PMID 16930657, 32406909]; PKIG [PMID 16930657, 32406909]; PKM [PMID 16930657, 32406909]; PKN2 [PMID 16930657, 32406909]; PLA2G4A [PMID 16930657, 32406909]; PLA2G4C [PMID 16930657, 32406909]; PLAAT2 [PMID 16930657, 32406909]; PLAAT3 [PMID 16930657, 32406909]; PLAAT4 [PMID 16930657, 32406909]; PLAT [PMID 16930657, 33451022]; PLAUR [PMID 16930657, 32406909]; PLB1 [PMID 16930657, 32406909]; PLCB1 [PMID 16930657, 32406909]; PLCB3 [PMID 16930657, 32406909]; PLCB4 [PMID 16930657, 32406909]; PLCD1 [PMID 16930657, 32406909]; PLCG2 [PMID 16930657, 32406909]; PLCH2 [PMID 16930657, 32406909]; PLCXD3 [PMID 16930657, 32406909]; PLD2 [PMID 16930657, 32406909]; PLEC [PMID 16930657, 32406909]; PLEKHA5 [PMID 16930657, 32406909].
GSTO1 changes the state of PLEKHA6 [PMID 16930657, 32406909]; PLEKHF1 [PMID 16930657, 32406909]; PLEKHM3 [PMID 16930657, 32406909]; PLK1 [PMID 16930657, 32406909]; PLPPR5 [PMID 16930657, 32406909]; PLS3 [PMID 16930657, 32406909]; PLSCR4 [PMID 16930657, 32406909]; PLXNA3 [PMID 16930657, 32406909]; PLXNB1 [PMID 16930657, 32406909]; PLXND1 [PMID 16930657, 32406909]; PMFBP1 [PMID 16930657, 32406909]; PML [PMID 16930657, 28125064]; PMS2CL [PMID 16930657, 32406909]; PNO1 [PMID 16930657, 32406909]; PNPLA6 [PMID 16930657, 32406909]; POC1A [PMID 16930657, 32406909]; POC5 [PMID 16930657, 32406909]; PODXL [PMID 16930657, 32406909]; POGK [PMID 16930657, 32406909]; POGZ [PMID 16930657, 32406909]; POLA1 [PMID 16930657, 32406909]; POLB [PMID 16930657, 32406909]; POLD3 [PMID 16930657, 32406909]; POLD4 [PMID 16930657, 32406909]; POLE [PMID 16930657, 32406909].
GSTO1 changes the state of POLE2 [PMID 16930657, 32406909]; POLE4 [PMID 16930657, 32406909]; POLG [PMID 16930657, 32406909]; POLQ [PMID 16930657, 32406909]; POLR1F [PMID 16930657, 32406909]; POLR1H [PMID 16930657, 32406909]; POLR2F [PMID 16930657, 32406909]; POLR2G [PMID 16930657, 32406909]; POLR2K [PMID 16930657, 32406909]; POLR2L [PMID 16930657, 32406909]; POLR3A [PMID 16930657, 32406909]; POMP [PMID 16930657, 32406909]; POP5 [PMID 16930657, 32406909]; POP7 [PMID 16930657, 32406909]; POPDC3 [PMID 16930657, 32406909]; POU2F1 [PMID 16930657, 32406909]; PPA1 [PMID 16930657, 32406909]; PPARA [PMID 16930657, 32406909]; PPCDC [PMID 16930657, 32406909]; PPDPF [PMID 16930657, 32406909]; PPFIA1 [PMID 16930657, 32406909]; PPFIA4 [PMID 16930657, 32406909]; PPFIBP1 [PMID 16930657, 32406909]; PPHLN1 [PMID 16930657, 32406909]; PPIA [PMID 16930657, 32406909].
GSTO1 changes the state of PPIB [PMID 16930657, 32406909]; PPIP5K2 [PMID 16930657, 32406909]; PPL [PMID 16930657, 32406909]; PPM1H [PMID 16930657, 32406909]; PPP1R12C [PMID 16930657, 32406909]; PPP1R13B [PMID 16930657, 32406909]; PPP1R14B [PMID 16930657, 32406909]; PPP1R15A [PMID 16930657, 29109149, 32406909]; PPP1R7 [PMID 16930657, 32406909]; PPP1R8 [PMID 16930657, 32406909]; PPP2CA [PMID 16930657, 32406909]; PPP2R2A [PMID 16930657, 32406909]; PPP2R3A [PMID 16930657, 32406909]; PPP2R5A [PMID 16930657, 32406909]; PPP2R5C [PMID 16930657, 32406909]; PPP2R5E [PMID 16930657, 32406909]; PPP4R1 [PMID 16930657, 32406909]; PPP4R1L [PMID 16930657, 32406909]; PPP4R2 [PMID 16930657, 32406909]; PPP4R3A [PMID 16930657, 32406909]; PPP6C [PMID 16930657, 32406909]; PPP6R3 [PMID 16930657, 32406909]; PPTC7 [PMID 16930657, 32406909]; PPWD1 [PMID 16930657, 32406909]; PRAC1 [PMID 16930657, 32406909].
GSTO1 changes the state of PRADC1 [PMID 16930657, 32406909]; PRC1 [PMID 16930657, 32406909]; PRCP [PMID 16930657, 32406909]; PRDX1 [PMID 16930657, 32406909]; PRDX2 [PMID 16930657, 32406909]; PRDX3 [PMID 16930657, 32406909]; PRDX4 [PMID 16930657, 32406909]; PRDX5 [PMID 16930657, 32406909]; PRELID1 [PMID 16930657, 32406909]; PRELID2 [PMID 16930657, 32406909]; PREP [PMID 16930657, 32406909]; PRICKLE4 [PMID 16930657, 32406909]; PRKAA1 [PMID 16930657, 32406909]; PRKAG1 [PMID 16930657, 32406909]; PRKCI [PMID 16930657, 32406909]; PRKDC [PMID 16930657, 32406909]; PRMT3 [PMID 16930657, 32406909]; PRNP [PMID 16930657, 32406909]; PROCR [PMID 16930657, 32406909]; PRP4K [PMID 16930657, 32406909]; PRPF19 [PMID 16930657, 32406909]; PRPF8 [PMID 16930657, 32406909]; PRPS2 [PMID 16930657, 32406909]; PRPSAP1 [PMID 16930657, 32406909]; PRR13 [PMID 16930657, 32406909].
GSTO1 changes the state of PRR16 [PMID 16930657, 32406909]; PRRC2B [PMID 16930657, 32406909]; PRTFDC1 [PMID 16930657, 32406909]; PSD3 [PMID 16930657, 32406909]; PSENEN [PMID 16930657, 32406909]; PSMA1 [PMID 16930657, 19349280, 32406909]; PSMA2 [PMID 16930657, 32406909]; PSMA3 [PMID 16930657, 32406909]; PSMA4 [PMID 16930657, 32406909]; PSMA5 [PMID 16930657, 32406909]; PSMA6 [PMID 16930657, 32406909]; PSMB1 [PMID 16930657, 32406909]; PSMB10 [PMID 16930657, 32406909]; PSMB2 [PMID 16930657, 32406909]; PSMB3 [PMID 16930657, 32406909]; PSMB4 [PMID 16930657, 32406909]; PSMB5 [PMID 16930657, 32406909]; PSMB6 [PMID 16930657, 32406909]; PSMB9 [PMID 16930657, 32406909]; PSMC2 [PMID 16930657, 32406909]; PSMC4 [PMID 16930657, 32406909]; PSMD10 [PMID 16930657, 32406909]; PSMD11 [PMID 16930657, 32406909]; PSMD13 [PMID 16930657, 32406909]; PSMD6 [PMID 16930657, 32406909].
GSTO1 changes the state of PSMD8 [PMID 16930657, 32406909]; PSMD9 [PMID 16930657, 32406909]; PSME1 [PMID 16930657, 32406909]; PSME3 [PMID 16930657, 32406909]; PSME3IP1 [PMID 16930657, 32406909]; PSME4 [PMID 16930657, 32406909]; PSRC1 [PMID 16930657, 32406909]; PSTK [PMID 16930657, 32406909]; PTEN [PMID 12928150, 16930657, 28823542]; PTGES3 [PMID 16930657, 32406909]; PTGR1 [PMID 16930657, 32406909]; PTK2 [PMID 9766529, 12928150, 16930657, 17520061, 18226606, 18316066 and 9 more]; PTPN1 [PMID 12928150, 16930657, 22771847]; PTPN11 [PMID 16930657, 32406909]; PTPN13 [PMID 16930657, 32406909]; PTPN14 [PMID 16930657, 32406909]; PTPN21 [PMID 16930657, 32406909]; PTPRF [PMID 16930657, 32406909]; PTPRK [PMID 16930657, 32406909]; PTPRM [PMID 16930657, 32406909]; PTTG1 [PMID 16930657, 32406909]; PUF60 [PMID 16930657, 32406909]; PUM2 [PMID 16930657, 32406909]; PVT1 [PMID 16930657, 32406909]; PXK [PMID 16930657, 32406909].
GSTO1 changes the state of PXMP2 [PMID 16930657, 32406909]; PYM1 [PMID 16930657, 32406909]; QKI [PMID 16930657, 32406909]; R3HDM1 [PMID 16930657, 32406909]; RAB27B [PMID 16930657, 32406909]; RAB30 [PMID 16930657, 32406909]; RAB32 [PMID 16930657, 32406909]; RAB3D [PMID 16930657, 32406909]; RAB3GAP1 [PMID 16930657, 32406909]; RAB4A [PMID 16930657, 32406909]; RAB6A [PMID 16930657, 32406909]; RABGAP1 [PMID 16930657, 32406909]; RAC2 [PMID 16930657, 32406909]; RACGAP1 [PMID 16930657, 32406909]; RACK1 [PMID 16930657, 32406909]; RAD21 [PMID 16930657, 32406909]; RAD51C [PMID 16930657, 32406909]; RAD52 [PMID 16930657, 32406909]; RAE1 [PMID 16930657, 32406909]; RALGAPA1 [PMID 16930657, 32406909]; RALGAPB [PMID 16930657, 32406909]; RAN [PMID 16930657, 32406909]; RANGRF [PMID 16930657, 32406909]; RAP1A [PMID 16930657, 32406909]; RAP1GDS1 [PMID 16930657, 32406909].